Obesity and Leptin Resistance in the Regulation of the Type I Interferon Early Response and the Increased Risk for Severe COVID-19
Obesity and Leptin Resistance in the Regulation of the Type I Interferon Early Response and the Increased Risk for Severe COVID-19. Frits A. J. Muskiet, et al. Nutrients. 2022 Apr;14(7):1388. PMC9002648, F1

Schematic representation of the immune response and its dysregulation by metaflammation and SARS-CoV-2. The virus is recognized by pattern recognition receptors (PRR). PRRs are located on the membrane and in the cytoplasm. Through the secretion of cytokines, the infected cell warns other cells to inhibit virus multiplication and spreading (via interferons; IFN-I and -III) and initiate an inflammatory response (via inflammatory cytokines such as TNF-α and IL-6). Signal transduction by cytokines takes place via a cytokine receptor and the Janus kinase/Signal Transducer and Activator of Transcription protein (JAK/STAT) pathway. This pathway creates its own boundary by also expressing the proteins “Suppressor of Cytokine Signaling 1 and 3” (SOCS1/3). These inhibit the JAK/STAT pathway via negative feedback. Metaflammation is characterized by chronic low-grade inflammation. In obesity, the inflamed adipose tissue chronically secretes pro-inflammatory cytokines, including leptin. Leptin and insulin resistance are generated through the inhibition of the JAK/STAT pathway by expression of SOCS1/3. Therefore, in metaflammation, there is already a brake on cytokine signaling before infection. The RNA of SARS-CoV-2 contains codes for non-structural (Nsp) proteins and “accessory” proteins. Infected cells express these proteins. They inhibit the induction and activation of IFN-I. The virus also causes the expression of SOCS1/3. The inhibition of IFN-I signaling by the virus, virus-mediated induction of SOCS1/3, and the preexisting elevation of SOCS1/3 in metaflammation, collectively cause late and initially weak IFN-I and -III responses, and a strong multiplication and spreading of the virus. Major damage is caused by the virus and the immune system. The resulting immune system overreaction, cytokine storm and hypercoagulation are hallmarks of a severe COVID-19 course.

Candidate Homo sapiens genes, from OCR of the figure and alias matching: NECTIN1, NR1I2, ATP6AP2, SOCS1, SOCS3, SOAT1, STAT1, STAT2, STAT3, STAT4, STAT6, STAT5A, STAT5B, JAK1, JAK2, JAK3, TYK2, RTN1, ZFYVE9, RTN4, SPECC1
